MNXR134550: reaction in the MetaNetX namespace

Reaction: 2 (2,4,5-trichlorophenoxy)acetate (MNXM6506) + O2 (MNXM735438) = 2 glyoxylate (MNXM69) + 2 2,4,5-trichlorophenol (MNXM97124)
Mass and charge balanced.
EC numbers: 1.13.99.-

The same reaction in each source database:
- ModelSEED rxn03718: O2 + 2 2,4,5-Trichlorophenoxyacetic acid = 2 Glyoxalate + 2 H+ + 2 2,4,5-Trichlorophenol
